PCNA: innate immunity interactions
Curated in InnateDB. Organism: Homo sapiens.

- PCNA and ERCC5 physically associate with CREBBP (physical association). anti bait coimmunoprecipitation, fibroblast of lung, embryonic fibroblast cell line, PMID 22954786
- PCNA directly interacts with CDKN1A (direct interaction; CDKN1A DNA). isothermal titration calorimetry, PMID 23139781
- PCNA physically associates with APEX2 (physical association). coimmunoprecipitation, epithelial cell, cervical cancer cell line, PMID 11376153
- PCNA physically associates with CDKN1A (physical association; CDKN1A DNA). anti tag coimmunoprecipitation, epithelial cell, embryonic kidney cell line, PMID 11302688
- PCNA physically associates with CDKN1A (physical association; CDKN1A DNA). enzyme linked immunosorbent assay, epithelial cell, cervical cancer cell line, PMID 7780738
- PCNA physically associates with CDKN1A (physical association; CDKN1A DNA). pull down, epithelial cell, cervical cancer cell line, PMID 7780738; coimmunoprecipitation, epithelial cell, cervical cancer cell line, PMID 9178907
- PCNA physically associates with CDKN1A (physical association; CDKN1A DNA). two hybrid, PMID 7780738
- PCNA physically associates with CDKN1A (physical association; CDKN1A DNA). two hybrid, PMID 9178907
- PCNA physically associates with FEN1 (physical association). coimmunoprecipitation, epithelial cell, cervical cancer cell line, PMID 9178907
- PCNA physically associates with FEN1 (physical association). two hybrid, PMID 9178907